Organism: Homo sapiens
Category: Metabolite Pathway / Metabolic

Compounds and other labels in the diagram:
Amino acids; Protein

Pathway: BIIB015 Drug Metabolism (SMP0128022)